# The Plasmolipin (Plasmolipin) Family (TC 1.A.64)

Transporter Classification Database family. Class 1: Channels/Pores; subclass 1.A: α-Type Channels. Superfamily: Tetraspan Junctional Complex Protein or MARVEL (4JC) Superfamily. 22 transport systems.

1.A.64.1.1  Channel-forming Plasmolipin (Fischer and Sapirstein, 1994)AnimalsPlasmolipin of Rattus norvegicus (P47987)
  Substrates: ion
  Protein: Pllp (P47987) - Plasmolipin - Rattus norvegicus (Rat) - 4 TMS - Membrane / Multi-pass membrane protein
  PMIDs: 7929173, 8714710, 15489334
  Pfam: PF01284

1.A.64.1.2  Plasmolipin, PllP, or MARVEL domain-containing protein of 173 aas and 4 TMSs.
  Example: PllP of Taeniopygia guttata (Zebra finch) (Poephila guttata)
  Protein: H0Z4A2 - MARVEL domain-containing protein - Taeniopygia guttata (Zebra finch) - 4 TMS - Membrane / Multi-pass membrane protein

1.A.64.2.1  Myelin and Lymphocyte Protein, MAL/VIP17 protein, a regulator of NKCC2 (2.A.30.1.1). It stabilizes kidney apical membranes, and facilitates sorting of proteins to these membranes (Carmosino et al., 2010). It has 4 TMSs that align with those of plasmolipin.
  Example: MAL/VIP17 of Canis familiaris (Q28296) [Mammals]
  Substrates: ion
  Protein: MAL (Q28296) - Myelin and lymphocyte protein - Canis lupus familiaris (Dog) (Canis familiaris) - 4 TMS - Membrane / Multi-pass membrane protein
  PMIDs: 8549777
  Pfam: PF01284

1.A.64.2.2  Myelin and lymphocyte protein, MAL, of 153 aas and 4 TMSs. This human ortholog is 88% identical to the dog protein, TC# 1.A.64.2.1. It may be a component in vesicular trafficking cycling between the Golgi complex and the apical plasma membrane, and could be involved in myelin biogenesis and/or myelin function. It (1) has lipid-like properties that qualify it as a member of the group of proteolipid proteins. (2) it partitions selectively into detergent-insoluble membranes, consistent with MAL being distributed in highly ordered membranes in the cell. The structure, expression and biochemical characteristics of MAL, the association of MAL with raft membranes and the function of MAL in polarized epithelial cells have been discussed (Rubio-Ramos et al. 2021).
  Example: MAL of Homo sapiens
  Protein: MAL (P21145) - Myelin and lymphocyte protein - Homo sapiens (Human) - 4 TMS - Membrane / Multi-pass membrane protein

1.A.64.2.3  T-cell differentiation protein A, MAL, of 163 aas and 4 TMSs.
  Example: MAL of Tetraodon nigroviridis (Spotted green pufferfish) (Chelonodon nigroviridis)
  Protein: H3CHK0 - Mal, T cell differentiation protein a - Tetraodon nigroviridis (Spotted green pufferfish) - 4 TMS - Membrane / Multi-pass membrane protein

1.A.64.3.1  Myeloid-associated differentiation marker, MyADM (322 aas; 8 TMSs)
  Example: MyADM of Homo sapiens (Q96S97) [Animals]
  Substrates: ion
  Protein: MYADM (Q96S97) - Myeloid-associated differentiation marker - Homo sapiens (Human) - 8 TMS - Membrane / Multi-pass membrane protein
  PMIDs: 12075932, 12975309, 14702039, 16303743, 15489334, 18669648
  Pfam: PF01284

1.A.64.3.2  Uncharacterized protein of 299 aas and 8 TMSs.
  Example: UP of Ovis aries (Sheep)
  Protein: W5Q7K0 - Uncharacterized protein - Ovis aries (Sheep) - 8 TMS - Membrane / Multi-pass membrane protein

1.A.64.4.1  4 TMS MARVEL superfamily member
  Example: 4TMS homologue of Caenorhabditis elegans (P83387) [Animals]
  Substrates: ion
  Protein: P83387 - Putative uncharacterized protein - Caenorhabditis elegans - 4 TMS
  PMIDs: 9851916

1.A.64.4.2  Uncharacterized MARVEL domain-containing protein of 174 aas and 3 TMSs.
  Example: UP of Tetranychus urticae (Two-spotted spider mite)
  Protein: T1KTW6 - MARVEL domain-containing protein - Tetranychus urticae (Two-spotted spider mite) - 4 TMS - Membrane / Multi-pass membrane protein

1.A.64.4.3  MARVEL domain-containing protein of 192 aas and 4 TMSs.
  Example: MARVEL protein of Strigamia maritima (European centipede) (Geophilus maritimus)
  Protein: T1IV20 - MARVEL domain-containing protein - Strigamia maritima (European centipede) - 4 TMS - Membrane / Multi-pass membrane protein

1.A.64.4.4  CKLF-like MARVEL transmembrane domain-containing protein 4, CMTM4, of 234 aas and 4 TMSs. It acts as a backup for CMTM6 to regulate plasma membrane expression of PD-L1/CD274, an immune inhibitory ligand critical for immune tolerance to self and antitumor immunity (Mezzadra et al. 2017).
  Example: CMTM4 of Homo sapiens
  Protein: CMTM4 (Q8IZR5) - CKLF-like MARVEL transmembrane domain-containing protein 4 - Homo sapiens (Human) - 4 TMS - Membrane / Multi-pass membrane protein

1.A.64.4.5  Chemokine-like factor (CKLF)-like MARVEL transmembrane domain-containing protein 6, CMTM6, of 183 aas and 4 TMSs. It is recognized as one of its potential immunotherapy targets for treatment of endocrine cancer (Chen et al. 2024). CMTM6 mediates the Warburg effect and promotes the liver metastasis of colorectal cancer (Shaha et al. 2024).
  Example: CMTM6 of Homo sapiens
  Protein: CMTM6 (Q9NX76) - CKLF-like MARVEL transmembrane domain-containing protein 6 - Homo sapiens (Human) - 4 TMS - Cell membrane / Multi-pass membrane protein

1.A.64.5.1  CKLF-like MARVEL transmembrane domain-containing protein 7, CMTM7 (175aas; 4 TMSs; Miyazaki et al., 2012). CMTM7 functions to link sIgM and BLNK in the plasma membrane, to recruit BLNK to the vicinity of Syk, and to initiate BLNK-mediated signal transduction (Miyazaki et al., 2012). No transport function is known.
  Example: CMTM7 of Homo sapiens (Q96FZ5) [Animals]
  Substrates: ion
  Protein: CMTM7 (Q96FZ5) - CKLF-like MARVEL transmembrane domain-containing protein 7 - Homo sapiens (Human) - 4 TMS - Membrane / Multi-pass membrane protein
  PMIDs: 12782130, 16641997, 15489334
  Pfam: PF01284

1.A.64.5.2  Proteolipid protein 2 (Differentiation-dependent protein A4) (Intestinal membrane A4 protein)
  Example: A4 protein of Homo sapiens [Animals]
  Substrates: ion
  Protein: PLP2 (Q04941) - Proteolipid protein 2 - Homo sapiens (Human) - 4 TMS - Membrane / Multi-pass membrane protein
  PMIDs: 8470895, 9344658, 16344560, 15772651, 15489334, 21269460
  Pfam: PF01284

1.A.64.5.3  Uncharacterized protein of 208 aas
  Example: UP of Caenorhabditis elegans [Animals]
  Protein: K04G2.9 (Q21228) - Protein K04G2.9 - Caenorhabditis elegans - 4 TMS

1.A.64.5.4  CKLF-like MARVEL transmembrane domain-containing protein 8 of 343 aas and 4 TMSs, CMTM8. A short splice variant, CMTM8-v2, retains the ability to induce apoptosis via caspase-dependent and -independent pathways to inhibit cell growth and colony formation. CMTM8 and CMTM8-v2 display different expression profiles and distinct subcellular localization patterns, while operating via different mechanisms to induce apoptosis. CMTM8-v2 does not affect EGFR internalization, implying that the MARVEL domain and/or the cytosolic YXXPhi motifs are necessary for CMTM8 to accelerate ligand-induced EGFR internalization (Li et al. 2007).
  Example: CMTM8 of Anas platyrhynchos (Mallard) (Anas boschas)
  Substrates: ion
  Protein: R0LL85 - CKLF-like MARVEL transmembrane domain-containing protein 8 - Anas platyrhynchos (Mallard) - 4 TMS

1.A.64.5.5  CKIF-like MARVEL transmembrane domain containing protein 1 of 169 aas and 4 TMSs, CMTM1, or chemokine-like factor superfamily member 1, of 169 aas and 4 TMSs. It is not required for mouse fertility although CMTM2A (TC# 1.A.64.5.6) and CMTM2B (TC#1.A.64.5.7 are required (Fujihara et al. 2018).
  Example: CMTM1 of Homo sapiens
  Substrates: ion
  Protein: CMTM1 (Q8IZ96) - CKLF-like MARVEL transmembrane domain-containing protein 1 - Homo sapiens (Human) - 4 TMS - Membrane / Multi-pass membrane protein

1.A.64.5.6  CKIF-like MARVEL transmembrane domain containing protein, CMTM2A of 169 aas and 4 TMSs, also called chemokine-like factor superfamily member 2A. It and CMTM2B (TC#1.A.64.5.7) are required for mouse fertility although CMTM1 (TC# 1.A.64.5.5) is not required (Fujihara et al. 2018).
  Example: CMTM2A of Mus musculus
  Protein: Cmtm2a (Q9DAR1) - CKLF-like MARVEL transmembrane domain-containing protein 2A - Mus musculus (Mouse) - 4 TMS - Membrane / Multi-pass membrane protein

1.A.64.5.7  CKIF-like MARVEL transmembrane domain containing protein, CMTM2B of 210 aas and 4 TMSs, also called chemokine-like factor superfamily member 2B. It and CMTM2A (TC#1.A.64.5.6) are required for mouse fertility although CMTM1 (TC# 1.A.64.5.5) is not required (Fujihara et al. 2018).
  Example: CMTM2B of Mus musculus
  Protein: Cmtm2b (Q9DAC0) - CKLF-like MARVEL transmembrane domain-containing protein 2B - Mus musculus (Mouse) - 4 TMS - Membrane / Multi-pass membrane protein

1.A.64.5.8  CKLF-Like MARVEL Transmembrane Member 5, CMTM5, or Chemokine-like factor superfamily member 5, of 223 aas and 4 or 5 TMSs. CMTM5 associates with pathways in MARVEL domains, chemotaxis, cytokines, transmembrane structures, and integral component of membrane (Zhou et al. 2019).
  Example: CMTM5 of Homo sapiens
  Protein: CMTM5 (Q96DZ9) - CKLF-like MARVEL transmembrane domain-containing protein 5 - Homo sapiens (Human) - 4 TMS - Membrane / Multi-pass membrane protein

1.A.64.6.1  Marvel D3 tight junction-associated occludin of 401 aas and 4 TMSs; a determinant of paracellular permeability (Steed et al. 2009).
  Example: MarvelD3 of Homo sapiens [Animals]
  Substrates: ion
  Protein: MARVELD3 (Q96A59) - MARVEL domain-containing protein 3 - Homo sapiens (Human) - 4 TMS - Membrane / Multi-pass membrane protein

1.A.64.6.2  MARVEL domain containing 3, MARVELD3, of 314 aas and 4 TMSs, within the C-terminal half of the protein.
  Example: MARVELD3 of Myotis lucifugus (Little brown bat)
  Protein: G1PBZ2 - MARVEL domain containing 3 - Myotis lucifugus (Little brown bat) - 4 TMS - Membrane / Multi-pass membrane protein